Curated chemical-gene interactions, Comparative Toxicogenomics Database
Organism: Homo sapiens

Effects on cell and tissue processes:
- the compound results in decreased cellular metabolic process, in Neurons, Cell Line, Tumor (PMID 33609514)
- verlukast promotes the reaction [the compound results in decreased cellular metabolic process], in Neurons, Cell Line, Tumor (PMID 33609514)
- zosuquidar trihydrochloride promotes the reaction [the compound results in decreased cellular metabolic process], in Neurons, Cell Line, Tumor (PMID 33609514)
- the compound affects glutathione metabolic process, in Neurons, Cell Line, Tumor, Intracellular Space (PMID 33609514)
- the compound affects glutathione metabolic process, in Neurons, Cell Line, Tumor, Extracellular Fluid (PMID 33609514)
- [the compound affects glutathione metabolic process] which results in decreased abundance of Glutathione, in Neurons, Cell Line, Tumor, Intracellular Space (PMID 33609514)
- [the compound affects glutathione metabolic process] which results in increased abundance of Glutathione, in Neurons, Cell Line, Tumor, Extracellular Fluid (PMID 33609514)

Compound: pentedrone (MeSH C572410)
